Organism: Mus musculus

Ligands in cell-cell communication lists:
- Aanat (Serotonin N-acetyltransferase): listed by Baccin 2020, Cain 2020, LIANA mouse consensus, NicheNet v1, OmniPath ligrecextra, Skelly 2018; stimulation; other ligand; curators' verdict: not expressed; PMID 12943195
- Calr (Calreticulin): listed by Baccin 2020, Cain 2020, LIANA mouse consensus, NicheNet v1, OmniPath ligrecextra, Skelly 2018; predicted; ecm ligand; curators' verdict: not expressed; PMID 26514267, 17215244, 28298427, 17145710
- Gnai2 (Guanine nucleotide-binding protein G(i) subunit alpha-2): listed by Baccin 2020, Cain 2020, LIANA mouse consensus, OmniPath ligrecextra, Skelly 2018; membrane ligand; curators' verdict: not expressed; PMID 10598579, 17215244, 17145710
- Anxa1 (Annexin A1): listed by LIANA mouse consensus, NicheNet v1, OmniPath ligrecextra; predicted; PMID 32196115
- Apln (Apelin): listed by LIANA mouse consensus, NicheNet v1, OmniPath ligrecextra; predicted; PMID 32196115
- App (Amyloid-beta precursor protein): listed by LIANA mouse consensus, NicheNet v1, OmniPath ligrecextra; predicted; PMID 32196115
- C3 (Complement C3): listed by LIANA mouse consensus, NicheNet v1, OmniPath ligrecextra; predicted; PMID 32196115
- Ccl20 (C-C motif chemokine 20): listed by LIANA mouse consensus, NicheNet v1, OmniPath ligrecextra; predicted; PMID 32196115
- Ccl25 (C-C motif chemokine 25): listed by LIANA mouse consensus, NicheNet v1, OmniPath ligrecextra; predicted; PMID 32196115
- Ccl28 (C-C motif chemokine 28): listed by LIANA mouse consensus, NicheNet v1, OmniPath ligrecextra; predicted; PMID 32196115
- Cort (Cortistatin): listed by LIANA mouse consensus, NicheNet v1, OmniPath ligrecextra; predicted; PMID 32196115
- Cxcl1 (Growth-regulated alpha protein): listed by LIANA mouse consensus, NicheNet v1, OmniPath ligrecextra; predicted; PMID 32196115
- Cxcl10 (C-X-C motif chemokine 10): listed by LIANA mouse consensus, NicheNet v1, OmniPath ligrecextra; predicted; PMID 32196115
- Cxcl12 (Stromal cell-derived factor 1): listed by LIANA mouse consensus, NicheNet v1, OmniPath ligrecextra; predicted; PMID 32196115
- Cxcl13 (C-X-C motif chemokine 13): listed by LIANA mouse consensus, NicheNet v1, OmniPath ligrecextra; predicted; PMID 32196115
- Cxcl16 (C-X-C motif chemokine 16): listed by LIANA mouse consensus, NicheNet v1, OmniPath ligrecextra; predicted; PMID 32196115
- Cxcl2 (C-X-C motif chemokine 2): listed by LIANA mouse consensus, NicheNet v1, OmniPath ligrecextra; predicted; PMID 32196115
- Cxcl5 (C-X-C motif chemokine 5): listed by LIANA mouse consensus, NicheNet v1, OmniPath ligrecextra; predicted; PMID 32196115
- Gal (Galanin peptides): listed by LIANA mouse consensus, NicheNet v1, OmniPath ligrecextra; predicted; PMID 32196115
- Insl5 (Insulin-like peptide INSL5): listed by LIANA mouse consensus, NicheNet v1, OmniPath ligrecextra; predicted; PMID 32196115
- Kng1 (Kininogen-1): listed by LIANA mouse consensus, NicheNet v1, OmniPath ligrecextra; predicted; PMID 32196115
- Nms (Neuromedin-S): listed by LIANA mouse consensus, NicheNet v1, OmniPath ligrecextra; predicted; PMID 32196115
- Nmu (Neuromedin-U): listed by LIANA mouse consensus, NicheNet v1, OmniPath ligrecextra; predicted; PMID 32196115
- Npy (Pro-neuropeptide Y): listed by LIANA mouse consensus, NicheNet v1, OmniPath ligrecextra; predicted; PMID 32196115
- Penk (Proenkephalin-A): listed by LIANA mouse consensus, NicheNet v1, OmniPath ligrecextra; predicted; PMID 32196115
- Pf4 (Platelet factor 4): listed by LIANA mouse consensus, NicheNet v1, OmniPath ligrecextra; predicted; PMID 32196115
- Pmch (Pro-MCH): listed by LIANA mouse consensus, NicheNet v1, OmniPath ligrecextra; predicted; PMID 32196115
- Pnoc (Prepronociceptin): listed by LIANA mouse consensus, NicheNet v1, OmniPath ligrecextra; predicted; PMID 32196115
- Pomc (Pro-opiomelanocortin): listed by LIANA mouse consensus, NicheNet v1, OmniPath ligrecextra; predicted; PMID 32196115
- Ppy (Pancreatic polypeptide prohormone): listed by LIANA mouse consensus, NicheNet v1, OmniPath ligrecextra; predicted; PMID 32196115
- Rln3 (Relaxin-3): listed by LIANA mouse consensus, NicheNet v1, OmniPath ligrecextra; predicted; PMID 32196115
- Saa1 (Serum amyloid A-1 protein): listed by LIANA mouse consensus, NicheNet v1, OmniPath ligrecextra; predicted; PMID 32196115
- Sst (Somatostatin): listed by LIANA mouse consensus, NicheNet v1, OmniPath ligrecextra; predicted; PMID 32196115
- Agt (Angiotensinogen): listed by LIANA mouse consensus, NicheNet v1; predicted
- Ccl19 (C-C motif chemokine 19): listed by NicheNet v1, OmniPath ligrecextra; predicted; PMID 32196115
- Ccl21a (C-C motif chemokine 21a): listed by NicheNet v1, OmniPath ligrecextra; predicted; PMID 32196115
- Ccl21b (C-C motif chemokine 21b): listed by LIANA mouse consensus, OmniPath ligrecextra; PMID 32196115
- Ccl5 (C-C motif chemokine 5): listed by LIANA mouse consensus, NicheNet v1; predicted
- Cxcl9 (C-X-C motif chemokine 9): listed by NicheNet v1, OmniPath ligrecextra; predicted; PMID 32196115
- Gm13306: listed by LIANA mouse consensus, NicheNet v1; predicted
- Hc: listed by LIANA mouse consensus, NicheNet v1; predicted
- Hebp1 (Heme-binding protein 1): listed by LIANA mouse consensus, NicheNet v1; predicted
- Npb (Neuropeptide B): listed by LIANA mouse consensus, NicheNet v1; predicted
- Npw: listed by LIANA mouse consensus, NicheNet v1; predicted
- Pdyn (Proenkephalin-B): listed by LIANA mouse consensus, NicheNet v1; predicted
- Pyy (Peptide YY): listed by LIANA mouse consensus, NicheNet v1; predicted
- Saa2 (Serum amyloid A-2 protein): listed by LIANA mouse consensus, OmniPath ligrecextra; PMID 32196115
- A0A0R4J0X6: listed by OmniPath ligrecextra; PMID 32196115
- A0A140T8J4: listed by OmniPath ligrecextra; PMID 32196115
- A0A338P7D0: listed by OmniPath ligrecextra; PMID 32196115
- A2ANF0: listed by OmniPath ligrecextra; PMID 32196115
- C5 (Complement C5): listed by OmniPath ligrecextra; PMID 32196115
- Ccl27 (C-C motif chemokine 27): listed by OmniPath ligrecextra; PMID 32196115
- Ccl27b: listed by LIANA mouse consensus
- Ccl9 (C-C motif chemokine 9): listed by OmniPath ligrecextra
- Cxcl11 (C-X-C motif chemokine 11): listed by NicheNet v1; predicted
- Dll1 (Delta-like protein 1): listed by NicheNet v1; predicted
- Fn1 (Fibronectin): listed by NicheNet v1; predicted
- Gm2023: listed by LIANA mouse consensus
- Gm2506: listed by LIANA mouse consensus
- Gmfb (Glia maturation factor beta): listed by NicheNet v1; predicted
- H3BK86: listed by OmniPath ligrecextra; PMID 32196115
- Kng2: listed by LIANA mouse consensus
- LOC100861978: listed by LIANA mouse consensus
- Melatonin: listed by MEBOCOST; metabolite receptor; PMID 26067916
- Melatonin (made or released through Asmt): listed by CellChatDB v2; Melatonin signalling; non-protein signaling; PMID 26484897
- Ppbp: listed by NicheNet v1; predicted
- Q3UTR7: listed by OmniPath ligrecextra; PMID 32196115
- Q9EQI5: listed by OmniPath ligrecextra; PMID 32196115
- Saa3 (Serum amyloid A-3 protein): listed by OmniPath ligrecextra; PMID 32196115
- Slit1 (Slit homolog 1 protein): listed by NicheNet v1; predicted

Receptor: Mtnr1a
Protein name: Melatonin receptor type 1A